(R)-pantothenate biosynthesis in Dictyostelium discoideum (Social amoeba)

Class: Cofactor biosynthesis

Sub-pathway: (R)-pantothenate from (R)-pantoate and beta-alanine
Step 1 of 1: Pantoate--beta-alanine ligase, gene panC, UniProt Q54I80, EC 6.3.2.1
  (R)-pantoate + beta-alanine + ATP = (R)-pantothenate + AMP + diphosphate + H(+) [RHEA:10912]
  Location: Cytoplasm
  Function: Catalyzes the condensation of pantoate with beta-alanine in an ATP-dependent reaction via a pantoyl-adenylate intermediate.
